Organism: Homo sapiens
Type: enzyme
Location: Single-pass membrane protein; Mitochondrion inner membrane; Matrix side
General function: Involved in NADH dehydrogenase (ubiquinone) activity
Specific function: Accessory subunit of the mitochondrial membrane respiratory chain NADH dehydrogenase (Complex I), that is believed not to be involved in catalysis. Complex I functions in the transfer of electrons from NADH to the respiratory chain. The immediate electron acceptor for the enzyme is believed to be ubiquinone
Domains: NDUF_B6 (PF09782)

Associated metabolites:
NADH

References:
PMID 14702039, PMID 15489334, PMID 15164053, PMID 11042152, PMID 12611891, PMID 9760212

Protein: NADH dehydrogenase [ubiquinone] 1 beta subcomplex subunit 6 (gene NDUFB6, UniProt O95139, HMDBP00195, locus 9p21.1); also called CI-B17, Complex I-B17, NADH-ubiquinone oxidoreductase B17 subunit